A drug

[Properties]
- Formula: C19H19FO4
- Exact mass: 330.1267
- Mol weight: 330.35

[Efficacy]
- Analgesic, COX inhibitor

[Targets]
- PTGS1 (COX1)
- PTGS2 (COX2)

[Pathways of the targets]
- Arachidonic acid metabolism (hsa00590)

[Metabolism]
- Enzyme: CYP2C9

[Class]
- Anti-inflammatory
- DG01504  Nonsteroidal anti-inflammatory drug (NSAID)
- DG01908  Anti-inflammatory drug, propionic acid derivative
- Metabolizing enzyme substrate
- DG01642  CYP2C9 substrate

The drug described above: Flurbiprofen axetil (JAN)
KEGG drug D01475
Also called: FP 83; Ropion (TN)

[Classification]
- Anatomical Therapeutic Chemical (ATC) classification > M MUSCULO-SKELETAL SYSTEM > M01 ANTIINFLAMMATORY AND ANTIRHEUMATIC PRODUCTS > M01A ANTIINFLAMMATORY AND ANTIRHEUMATIC PRODUCTS, NON-STEROIDS > M01AE Propionic acid derivatives > M01AE09 Flurbiprofen
- Anatomical Therapeutic Chemical (ATC) classification > M MUSCULO-SKELETAL SYSTEM > M02 TOPICAL PRODUCTS FOR JOINT AND MUSCULAR PAIN > M02A TOPICAL PRODUCTS FOR JOINT AND MUSCULAR PAIN > M02AA Antiinflammatory preparations, non-steroids for topical use > M02AA19 Flurbiprofen
- Anatomical Therapeutic Chemical (ATC) classification > R RESPIRATORY SYSTEM > R02 THROAT PREPARATIONS > R02A THROAT PREPARATIONS > R02AX Other throat preparations > R02AX01 Flurbiprofen
- Anatomical Therapeutic Chemical (ATC) classification > S SENSORY ORGANS > S01 OPHTHALMOLOGICALS > S01B ANTIINFLAMMATORY AGENTS > S01BC Antiinflammatory agents, non-steroids > S01BC04 Flurbiprofen
- USP drug classification > Analgesics > Nonsteroidal Anti-inflammatory Drugs > Flurbiprofen
- Therapeutic category of drugs in Japan > 1  Agents affecting nervous system and sensory organs > 11  Agents affecting central nervous system > 114  Antipyretics and analgesics, anti-inflammatory agents > 1149  Others
- Drug groups > Anti-inflammatory > DG01504  Nonsteroidal anti-inflammatory drug (NSAID) > DG01908  Anti-inflammatory drug, propionic acid derivative > DG00755  Flurbiprofen
- Drug groups > Metabolizing enzyme substrate > DG01642  CYP2C9 substrate > DG00755  Flurbiprofen
- Drug classes > Anti-inflammatory > DG01504  Nonsteroidal anti-inflammatory drug (NSAID)
- Target-based classification of drugs > Enzymes > Oxidoreductases (EC1) > Prostaglandin synthase > PTGS1 (COX1)
- Target-based classification of drugs > Enzymes > Oxidoreductases (EC1) > Prostaglandin synthase > PTGS2 (COX2)
- Drug metabolizing enzymes and transporters [br08309.html] > Drug metabolizing enzymes
- Prodrugs [br08324.html]

[Comment]
- Propionic acid derivative
- Active form of prodrug: Flurbiprofen
- Therapeutic category: 1149
- ATC code: M01AE09 M02AA19 R02AX01 S01BC04
- Chemical structure group: DG00755
- Product (DG00755): D00330<JP/US> D01475<JP> D02290<US>

[Cross-references]
- CAS: 91503-79-6
- PubChem: 7848538
- ChEBI: 31627
- LigandBox: D01475
- J-GLOBAL: J228.162G
